Pathway figure: Proteins implicated in Parkinson’s disease (PD) maintain a healthy pool of mitochondria
Paper: A Mitocentric View of Parkinson’s Disease. Nele A. Haelterman, et al. Annu Rev Neurosci. ;37:137-159. PMC4659514, Figure 1
Possible Homo sapiens genes, matched automatically to the figure's text: PINK1, TRAP1, LRRK2

Caption: Proteins implicated in Parkinson’s disease (PD) maintain a healthy pool of mitochondria. The effects of PD-linked proteins (thick green line) on mitochondrial function can be divided into three different groups. Bioenergetics (yellow): Pink1 and Parkin regulate the turnover of several subunits of ETC complexes by the ubiquitin proteasome system (UPS). In addition, Pink1 supports complex I activity through a kinase cascade involving tricornered (trc) and mTORC2. Mitochondrially localized α-synuclein (α-syn), however, inhibits complex I. Oxidation of the mitochondrial phospholipid cardiolipin translocates this lipid from the inner to the outer mitochondrial membrane where it serves as a receptor for α-synuclein. Hence, in the presence of elevated levels of reactive oxygen species (ROS), mitochondrial α-synuclein import is increased. LRRK2 and DJ-1 regulate the activity of uncoupling proteins (UCPs), which preserve the mitochondrial membrane potential (MMP). Both PD proteins therefore indirectly maintain ATP production. Mitochondrial unfolded protein response (UPRmt, blue): When activated, Pink1 phosphorylates the chaperone Trap1, a protein that protects mitochondrial proteins from ROS. In addition, Trap1 works with Hsp60 to refold imported proteins, sustaining mitochondrial protein homeostasis. In the presence of ROS, DJ-1 is translocated into mitochondria, where it interacts with the chaperone Mortalin to salvage oxidized proteins. Mitochondrial dynamics (orange): LRRK2 directs mitochondrial fission as it interacts with and recruits the mitochondrial fission protein Drp1. DJ-1 increases mitochondrial fission by regulating Drp1 levels, although the exact mechanism through which the chaperone executes this function is not clear. The E3 ubiquitin ligase Parkin inhibits mitochondrial fusion through ubiquitin-mediated degradation of the fusion protein Mitofusin (Mfn). Mitochondrial transport is regulated by the Pink1/Parkin pathway. Here, Parkin-mediated degradation of the adaptor protein Miro is thought to detach a dysfunctional mitochondrion from kinesin motor proteins, halting its transport. Finally, when a dysfunctional mitochondrion cannot be repaired, it is cleared through mitophagy. Under basal conditions, the protein kinase Pink1 is imported into the mitochondrial intermembrane space, where it is cleaved by 2 proteases and subsequently degraded. However, upon mitigation of the MMP, Pink1 is no longer cleaved. The protein then phosphorylates and activates the E3 ubiquitin ligase Parkin. Parkin, along with E2 ligases such as Rad6, initiates mitophagy by ubiquitinating target proteins.
